Enzyme: Deleted entry
EC 6.1.1.8
Class: Ligases > Forming carbon-oxygen bonds > Ligases forming aminoacyl-tRNA and related compounds

[Comment]
- Deleted entry: D-alanine-sRNA synthetase

[History]
- EC 6.1.1.8 created 1961, deleted 1965
